coumarins biosynthesis (engineered)

12 reactions in ModelSEED biochemistry, ordered through shared intermediates.

1. L-tyrosine ammonia-lyase (trans-p-hydroxycinnamate-forming) (rxn00530): L-Tyrosine => NH3 + 4-Coumarate. EC 4.3.1.23, 4.3.1.25
2. 4-Coumarate:CoA ligase (AMP-forming) (rxn01182): ATP + CoA + 4-Coumarate <=> PPi + AMP + 4-Coumaroyl-CoA. EC 6.2.1.12; dG'0 -2.8 +/- 0.4 kcal/mol (eQuilibrator)
3. 4-coumaroyl-CoA 2'-hydroxylase (rxn23277): O2 + 2-Oxoglutarate + 4-Coumaroyl-CoA => CO2 + Succinate + 2,4-dihydroxycinnamoyl-CoA. EC 1.14.11.-
4. RXN-12965.c (rxn23278): 2,4-dihydroxycinnamoyl-CoA => CoA + Umbelliferone
5. unnamed reaction (rxn48031): O2 + L-Tyrosine + FADH2 => H2O + FAD + L-Dopa
6. S-Adenosyl-L-methionine:caffeoyl-CoA 3-O-methyltransferase (rxn01426): S-Adenosyl-L-methionine + Caffeoyl-CoA <=> S-Adenosyl-homocysteine + H+ + Feruloyl-CoA. EC 2.1.1.104
7. feruloyl-coA 6'-hydroxylase (rxn22795): O2 + 2-Oxoglutarate + Feruloyl-CoA => CO2 + Succinate + 6'-hydroxyferuloyl-CoA. EC 1.14.11.-
8. RXN-12350.c (rxn22796): 6'-hydroxyferuloyl-CoA => CoA + Scopoletin
9. Caffeate:CoA ligase (AMP-forming) (rxn01427): ATP + CoA + Caffeate <=> PPi + AMP + Caffeoyl-CoA. EC 6.2.1.12; dG'0 -1.6 +/- 0.4 kcal/mol (eQuilibrator)
10. unnamed reaction (rxn45432): O2 + 2-Oxoglutarate + Caffeoyl-CoA => CO2 + Succinate + 2,4,6-trihydroxycinnamoyl-CoA
11. unnamed reaction (rxn47806): 2,4,6-trihydroxycinnamoyl-CoA => CoA + Esculetin
12. unnamed reaction (rxn41760): O2 + 4-Coumarate + FADH2 => H2O + FAD + Caffeate

Classes: Coumarin Biosynthesis; Phenylpropanoid Derivative Biosynthesis; Secondary Metabolite Biosynthesis

Contains: esculetin biosynthesis; scopoletin biosynthesis; umbelliferone biosynthesis